Organism: Homo sapiens

Regulation collected from pathway and interaction resources:
CLDN16 (Claudin-16) acts on [this gene product] [CellCall, Cellinker, DIP, HINT, Lit-BM-17, Wang; PMID 19706394, 28028216, 22373575]
[this gene product] ([this gene product]) acts on [this gene product] [Cellinker; PMID 28605828]
SP1 (Transcription factor Sp1) induces transcription of [this gene product] [ExTRI, NTNU.Curated; PMID 15589828]
Binding partners, no direction known: CLDN18 [CellCall, DIP, Wang; PMID 19706394]

Intercellular roles and location: adhesion, cell adhesion, cell surface, intracellular, ligand, plasma membrane, receptor, tight junction, transmembrane

Target: CLDN19
Identifier: Q8N6F1
Protein name: Claudin-19